Drug: Hetacillin (USAN/INN)
KEGG drug D01074
Also called: Versapen (TN)

[Properties]
* Formula: C19H23N3O4S
* Exact mass: 389.1409
* Mol weight: 389.47

[Efficacy]
* Antibacterial, Cell wall biosynthesis inhibitor

[Targets]
* penicillin binding protein

[Pathways of the targets]
* Peptidoglycan biosynthesis (ko00550)

[Class]
* Antibacterial
* DG01710  beta-Lactam antibiotic
* DG01713  Penicillin skeleton group
* DG01480  Penicillin
* DG01780  Extended spectrum penicillin

[Classification]
* Anatomical Therapeutic Chemical (ATC) classification > J ANTIINFECTIVES FOR SYSTEMIC USE > J01 ANTIBACTERIALS FOR SYSTEMIC USE > J01C BETA-LACTAM ANTIBACTERIALS, PENICILLINS > J01CA Penicillins with extended spectrum > J01CA18 Hetacillin
* Drug groups > Antibacterial > DG01710  beta-Lactam antibiotic > DG01713  Penicillin skeleton group > DG01480  Penicillin > DG00532  Hetacillin
* Drug groups > Antibacterial > DG01780  Extended spectrum penicillin > DG00532  Hetacillin
* Antimicrobials > Antibacterials > Cell wall biosynthesis inhibitor, beta-lactam > Extended spectrum penicillin
* Prodrugs [br08324.html]

[Comment]
* Active form of prodrug: Ampicillin
* Same as: C11729
* ATC code: J01CA18
* Chemical structure group: DG00532

[Cross-references]
* CAS: 3511-16-8
* PubChem: 7848137
* ChEBI: 5683
* LigandBox: D01074
* J-GLOBAL: J7.741K
